Possible Homo sapiens genes, matched automatically to the figure's text: ROCR, CIPC, IGF1

Caption: Schematic representation of chemically induced reprogramming of ESCs and iPSCs into neural stem cells and into neurons of the brain and retina [2,47,52,54,97,98,99]. Chemically induced reprogramming utilized small molecules that acted on the cellular epigenome (Epi) and on various signaling pathways that control cellular identity (TGFβ, GSK3β, WNT, BMP, NOTCH, ROCK, and others). GF—growth factor; iPSC—induced pluripotent stem cell; ESCs—embryonic stem cells; RSCs—retinal stem cell; CiRGCs—chemically induced retinal ganglion cells; CiR—chemically induced retina; CiROD—chemically induced rods; CiRPE—chemically induced retinal pigment epithelium; CiPCs—chemically induced photoreceptor-like cells; m NOD-SCID—the nonobese diabetic/severe combined immunodeficient mouse; m Crxtvrm65/IL2rγ−/−—model of immunosuppressive mouse/retinal degeneration; m NOD.SCID-rd1—the nonobese diabetic/severe combined immunodeficient mouse model of retinal degeneration; RCS rat—rat model of retinal degeneration from Royal College of Surgeons; IVT—intravitreal injection; SRT—subretinal injection; mMNU—mouse model of N-Nitroso-N-methylurea (MNU)-induced retinal degeneration, m—mouse, h—human. Pathway activators: green color; pathway inhibitors: red color. 2.3.4. Reprogramming of the RPE into CiNSCs and CiNs
Paper: Using Small Molecules to Reprogram RPE Cells in Regenerative Medicine for Degenerative Eye Disease. Lyubov A. Rzhanova, et al. Cells. 2024 Dec;13(23). PMC11640686, F5
Pathway figure: Chemically induced reprogramming of ESCs and iPSCs into neural stem cells and into neurons of the brain and retina [2,47,52,54,97,98,99]
